# Co(I) corrinoid protein
KEGG compound C06021
Also called: Corrinoid; Corrinoid protein; Corrinoid protein Co+

[Properties]
- Formula: C19CoN4R21

[Reactions]
- 5-Methyltetrahydrofolate + Co(I) corrinoid protein + H+ <=> Methyl-Co(III) corrinoid protein + Tetrahydrofolate (R02289, EC 2.1.1.258, 2.1.1.378)
- Methanol + Co(I) corrinoid protein <=> Methyl-Co(III) corrinoid protein + H2O (R04384, EC 2.1.1.90)
- Acetyl-CoA + Co(I) corrinoid protein + H+ <=> CO + Methyl-Co(III) corrinoid protein + CoA (R08433, EC 2.3.1.169)
- Methyl-Co(III) corrinoid protein + CoA + CO2 + Reduced ferredoxin <=> Acetyl-CoA + Co(I) corrinoid protein + H2O + Oxidized ferredoxin (R09317, EC 1.2.7.4, 2.3.1.169)
- Coenzyme M + Methyl-Co(III) corrinoid protein <=> 2-(Methylthio)ethanesulfonate + Co(I) corrinoid protein (R10000, EC 2.1.1.246, 2.1.1.247)
- Methanethiol + Co(I) corrinoid protein <=> Hydrogen sulfide + Methyl-Co(III) corrinoid protein (R10001, EC 2.1.1.251)
- Methylamine + Co(I) corrinoid protein <=> Ammonia + Methyl-Co(III) corrinoid protein (R10014, EC 2.1.1.248)
- Dimethylamine + Co(I) corrinoid protein <=> Methylamine + Methyl-Co(III) corrinoid protein (R10015, EC 2.1.1.249)
- Trimethylamine + Co(I) corrinoid protein <=> Dimethylamine + Methyl-Co(III) corrinoid protein (R10016, EC 2.1.1.250)
- Tetramethylammonium + Co(I) corrinoid protein <=> Trimethylamine + Methyl-Co(III) corrinoid protein (R10017, EC 2.1.1.252)
- Methyl-Co(III) corrinoid protein + Tetrahydrosarcinapterin <=> Co(I) corrinoid protein + 5-Methyl-H4SPT (R10385, EC 2.1.1.245)
- Betaine + Co(I) corrinoid protein <=> N,N-Dimethylglycine + Methyl-Co(III) corrinoid protein (R12787, EC 2.1.1.376)
- L-Carnitine + Co(I) corrinoid protein <=> Methyl-Co(III) corrinoid protein + L-Norcarnitine (R12930, EC 2.1.1.383)
- Methyl-Co(III) corrinoid protein + 5,6,7,8-Tetrahydromethanopterin <=> 5-Methyl-5,6,7,8-tetrahydromethanopterin + Co(I) corrinoid protein (R12999, EC 2.1.1.384)
- Stachydrine + Co(I) corrinoid protein <=> Methyl-Co(III) corrinoid protein + N-Methyl-L-proline (R13185, EC 2.1.1.388)

[Comment]
- Generic compound in reaction hierarchy

[Cross-references]
- PubChem: 8293
- ChEBI: 33913
